EC 4.3.1.33: (R)-1-hydroxy-2-aminoethylphosphonate ammonia-lyase

Reaction catalysed:
- (1R)-(2-amino-1-hydroxyethyl)phosphonate = phosphonoacetaldehyde + NH4(+)
Comments:
- A pyridoxal 5'-phosphate enzyme.
- This bacterial enzyme, characterized from the marine bacterium Vibrio splendidus, expands the substrate scope of a widespread pathway for the degradation of 2-aminoethylphosphonate.
- The enzyme is highly specific and does not act on the S enantiomer of 1-hydroxy-2-aminoethylphosphonate or other structurally related compounds.
Class: Lyases (EC 4.-.-.-) > Carbon-nitrogen lyases (EC 4.3.-.-) > Ammonia-lyases (EC 4.3.1.-)
Rhea reactions: (1R)-(2-amino-1-hydroxyethyl)phosphonate = phosphonoacetaldehyde + NH4(+) (RHEA:72879)
Cofactors recorded on its proteins: pyridoxal 5'-phosphate (1)

Swiss-Prot proteins (1 in 1 organisms):
- Vibrio splendidus (strain 12B01): pbfA (A3UZK3)
